Cholesterol degradation in Mycobacterium tuberculosis (strain ATCC 25618 / H37Rv)

Class: Steroid metabolism

Member: Cholesterol oxidase, gene choD (Rv3409c), UniProt P9WMV9, EC 1.1.3.6, 5.3.3.1
  cholesterol + O2 => cholest-5-en-3-one + H2O2 [RHEA:32183] PMID:17651430
  cholest-5-en-3-one => cholest-4-en-3-one [RHEA:32187] PMID:17651430
  Cofactors: FAD
  Location: Secreted
  Function: Bifunctional enzyme that catalyzes the oxidation and isomerization of cholesterol to cholestenone (cholest-4-en-3-one), an initial step in the cholesterol degradation process (PubMed:17651430). Contributes to virulence (PubMed:17651430, PubMed:24039915, PubMed:31871425, PubMed:33166528). ChoD does not appear to play an essential role in cholesterol degradation in M.tuberculosis, and is probably important for pathogenesis not as a cholesterol-degrading enzyme, but rather as a virulence factor (PubMed:23064392). Required for interference with the host Toll-like receptor 2 (TLR2)-mediated signaling pathway and subsequent intracellular growth and survival of the pathogen in human macrophages (PubMed:24039915). Acts as a virulence factor that enables M.tuberculosis to disturb the TLR2-mediated signaling pathway in macrophages and modulate their immune response (PubMed:31871425). May favor Th2 and pro-inflammatory response rather than Th1 immune response in vivo (PubMed:33166528).
  Evidence for the pathway: curator inference (PMID:17651430)
Member: Hydroxyacyl-CoA dehydrogenase ChsB1, gene chsB1 (Rv3502c), UniProt O53547, EC 1.1.1.-
  (22S)-hydroxy-3-oxo-chol-4-ene-24-oyl-CoA + NAD(+) <=> 3,22-dioxochol-4-en-24-oyl-CoA + NADH + H(+) [RHEA:72583] PMID:33826843
  Evidence for the pathway: experimental (PMID:33826843)
Member: 3-oxo-4,17-pregnadiene-20-carboxyl-CoA hydratase beta subunit, gene chsH1 (Rv3541c), UniProt I6XHI0, EC 4.2.1.-
  3-oxochola-4,17-dien-22-oyl-CoA + H2O => 17-hydroxy-3-oxochol-4-en-22-oyl-CoA [RHEA:46336] PMID:25203216, PMID:31568719
  (2E)-octenoyl-CoA + H2O = 3-hydroxyoctanoyl-CoA [RHEA:46348] PMID:25203216
  (2E)-decenoyl-CoA + H2O = 3-hydroxydecanoyl-CoA [RHEA:46352] PMID:25203216
  Regulation: In the absence of the Ltp2 aldolase, ChsH1/ChsH2 can hydrate only about 30% of the 3-OPDC-CoA substrate. Complete turnover requires the presence of Ltp2.
  Evidence for the pathway: experimental (PMID:22045806, PMID:25203216)
Member: 3-oxo-4,17-pregnadiene-20-carboxyl-CoA hydratase alpha subunit, gene chsH2 (Rv3542c), UniProt I6YGF8, EC 4.2.1.-
  3-oxochola-4,17-dien-22-oyl-CoA + H2O => 17-hydroxy-3-oxochol-4-en-22-oyl-CoA [RHEA:46336] PMID:25203216, PMID:31568719
  (2E)-octenoyl-CoA + H2O = 3-hydroxyoctanoyl-CoA [RHEA:46348] PMID:25203216
  (2E)-decenoyl-CoA + H2O = 3-hydroxydecanoyl-CoA [RHEA:46352] PMID:25203216
  Regulation: In the absence of the Ltp2 aldolase, ChsH1/ChsH2 can hydrate only about 30% of the 3-OPDC-CoA substrate. Complete turnover requires the presence of Ltp2.
  Evidence for the pathway: experimental (PMID:22045806, PMID:25203216)
Member: Enoyl-CoA hydratase ChsH3, gene chsH3 (Rv3538), UniProt Q6MWW2, EC 4.2.1.-
  (22E)-3-oxochola-4,22-dien-24-oyl-CoA + H2O = (22S)-hydroxy-3-oxo-chol-4-ene-24-oyl-CoA [RHEA:72579] PMID:33826843
  Function: Degradation of the cholesterol side chain involves 3 multistep beta-oxidation cycles, this is involved in the second cycle. Hydrates bulky steroid enoyl-CoA esters, has highest activity with 3-OCDO-CoA (3-oxochol-4,22-dien-24-oyl-CoA) making (22S)-HOCO-CoA, followed by octenoyl-CoA, with weaker activity on 3-OCDS-CoA (3-oxocholest-4,24-dien-26-oyl-CoA) and none on 3-OPDC-CoA (3-oxo-pregna-4,17-diene-20- carboxyl-CoA). Hydrates the same substrate as EchA19, but the 2 enzymes make different stereoisomers of the product.
  Evidence for the pathway: experimental (PMID:33826843)
Member: Steroid C26-monooxygenase, gene cyp125 (Rv3545c), UniProt P9WPP1, EC 1.14.15.29
  cholest-4-en-3-one + 6 reduced [2Fe-2S]-[ferredoxin] + 3 O2 + 5 H(+) = (25S)-3-oxocholest-4-en-26-oate + 6 oxidized [2Fe-2S]-[ferredoxin] + 4 H2O [RHEA:51564] PMID:20545858, PMID:20843794, PMID:19846551
  (25R)-3-oxocholest-4-en-26-ol + 2 reduced [2Fe-2S]-[ferredoxin] + O2 + 2 H(+) => (25R)-3-oxocholest-4-en-26-al + 2 oxidized [2Fe-2S]-[ferredoxin] + 2 H2O [RHEA:43916] PMID:20843794
  (25R)-3-oxocholest-4-en-26-al + 2 reduced [2Fe-2S]-[ferredoxin] + O2 + H(+) => (25R)-3-oxocholest-4-en-26-oate + 2 oxidized [2Fe-2S]-[ferredoxin] + H2O [RHEA:43920] PMID:20843794
  cholest-4-en-3-one + 2 reduced [2Fe-2S]-[ferredoxin] + O2 + 2 H(+) => (25S)-3-oxocholest-4-en-26-ol + 2 oxidized [2Fe-2S]-[ferredoxin] + H2O [RHEA:31943] PMID:20843794
  (25S)-3-oxocholest-4-en-26-ol + 2 reduced [2Fe-2S]-[ferredoxin] + O2 + 2 H(+) => (25S)-3-oxocholest-4-en-26-al + 2 oxidized [2Fe-2S]-[ferredoxin] + 2 H2O [RHEA:51568] PMID:20843794
  (25S)-3-oxocholest-4-en-26-al + 2 reduced [2Fe-2S]-[ferredoxin] + O2 + H(+) => (25S)-3-oxocholest-4-en-26-oate + 2 oxidized [2Fe-2S]-[ferredoxin] + H2O [RHEA:51572] PMID:20843794
  Cofactors: heme
  Evidence for the pathway: curator inference (PMID:19846551, PMID:20843794)
Member: Steroid C26-monooxygenase, gene cyp142 (Rv3518c), UniProt P9WPL5, EC 1.14.15.28
  cholest-4-en-3-one + 6 reduced [2Fe-2S]-[ferredoxin] + 3 O2 + 5 H(+) = (25R)-3-oxocholest-4-en-26-oate + 6 oxidized [2Fe-2S]-[ferredoxin] + 4 H2O [RHEA:49996] PMID:20843794, PMID:20889498, PMID:25210044
  cholest-4-en-3-one + 2 reduced [2Fe-2S]-[ferredoxin] + O2 + 2 H(+) => (25R)-3-oxocholest-4-en-26-ol + 2 oxidized [2Fe-2S]-[ferredoxin] + H2O [RHEA:43912] PMID:20843794
  (25R)-3-oxocholest-4-en-26-ol + 2 reduced [2Fe-2S]-[ferredoxin] + O2 + 2 H(+) => (25R)-3-oxocholest-4-en-26-al + 2 oxidized [2Fe-2S]-[ferredoxin] + 2 H2O [RHEA:43916] PMID:20843794
  (25R)-3-oxocholest-4-en-26-al + 2 reduced [2Fe-2S]-[ferredoxin] + O2 + H(+) => (25R)-3-oxocholest-4-en-26-oate + 2 oxidized [2Fe-2S]-[ferredoxin] + H2O [RHEA:43920] PMID:20843794
  cholesterol + NADPH + O2 + H(+) => 26-hydroxycholesterol + NADP(+) + H2O [RHEA:43836] PMID:20843794
  26-hydroxycholesterol + 2 reduced [2Fe-2S]-[ferredoxin] + O2 + 2 H(+) => (3beta)-hydroxy-cholest-5-en-26-al + 2 oxidized [2Fe-2S]-[ferredoxin] + 2 H2O [RHEA:43840] PMID:20843794
  (3beta)-hydroxy-cholest-5-en-26-al + NADPH + O2 => (3beta)-hydroxy-cholest-5-en-26-oate + NADP(+) + H2O [RHEA:43844] PMID:20843794
  (25S)-3-oxocholest-4-en-26-ol + 2 reduced [2Fe-2S]-[ferredoxin] + O2 + 2 H(+) => (25S)-3-oxocholest-4-en-26-al + 2 oxidized [2Fe-2S]-[ferredoxin] + 2 H2O [RHEA:51568] PMID:20843794
  (25S)-3-oxocholest-4-en-26-al + 2 reduced [2Fe-2S]-[ferredoxin] + O2 + H(+) => (25S)-3-oxocholest-4-en-26-oate + 2 oxidized [2Fe-2S]-[ferredoxin] + H2O [RHEA:51572] PMID:20843794
  Cofactors: heme
  Regulation: Inhibited by econazole, clotrimazole and miconazole.
  Function: Involved in the utilization of cholesterol as the sole carbon and energy source by degrading the side chain during infection (PubMed:20843794). Primarily catalyzes the sequential oxidation of the terminal methyl of cholest-4-en-3-one into (25R)-26-hydroxycholest-4-en-3-one (alcohol), (25R)-26-oxocholest-4-en-3-one (aldehyde), to finally yield the carboxylic acid (25R)-3-oxocholest-4-en-26-oate (PubMed:20843794, PubMed:20889498). In vitro, Cyp142 catalyzes with equal preference the oxidation of both (25R)- and (25S)-26-hydroxycholest-4-en-3-one diastereomers to the corresponding carboxylic acid which is a prerequisite for entry into the beta-oxidation pathway (PubMed:20843794). Also able to sequentially oxidize cholesterol itself, not only cholest-4-en-3-one (PubMed:20843794).
  Evidence for the pathway: curator inference (PMID:20843794)
Member: Enoyl-CoA hydratase EchA19, gene echA19 (Rv3516), UniProt O53561, EC 4.2.1.-
  (22E)-3-oxochola-4,22-dien-24-oyl-CoA + H2O = (22R)-hydroxy-3-oxo-chol-4-ene-24-oyl-CoA [RHEA:72575] PMID:33826843
  Function: Degradation of the cholesterol side chain involves 3 multistep beta-oxidation cycles, this may be involved in the second cycle (Probable). Hydrates 3-OCDO-CoA ((22E)-3-oxo-chol-4,22-dien-24-oyl-CoA) to make (22R)-HOCO-CoA (3-oxo-chol-4-ene-(22R)-hydroxy-24-oyl-CoA). Also acts on octenoyl-CoA. Not active on (E)-3-OCDS-CoA ((E)-3-oxocholest-4,24-dien-26-oyl-CoA) or 3-OPDC-CoA (3-oxo-4,17-pregnadiene-20-carboxyl-CoA). Hydrates the same substrate as ChsH3, but the 2 enzymes make different stereoisomers of the product (PubMed:32649175, PubMed:33826843).
  Evidence for the pathway: experimental (PMID:32649175)
Member: (7aS)-7a-methyl-1,5-dioxo-2,3,5,6,7,7a-hexahydro-1H-indene-carboxyl-CoA hydrolase, gene echA20 (Rv3550), UniProt I6Y3U6, EC 4.1.99.-
  (7aS)-7a-methyl-1,5-dioxo-2,3,5,6,7,7a-hexahydro-1H-indene-carboxyl-CoA + H2O => (3E)-2-(2-carboxylatoethyl)-3-methyl-6-oxocyclohex-1-ene-1-carboxyl-CoA + H(+) [RHEA:66360]
  Function: Involved in the final steps of cholesterol and steroid degradation (PubMed:28377529). Catalyzes the hydrolytic ring D opening of (7aS)-7a-methyl-1,5-dioxo-2,3,5,6,7,7a-hexahydro-1H-indene-carboxyl-CoA (HIEC-CoA) to (3E)-2-(2-carboxylatoethyl)-3-methyl-6-oxocyclohex-1-ene-1-carboxyl-CoA (COCHEA-CoA) (By similarity).
  Evidence for the pathway: experimental (PMID:28377529)
Member: Steroid 3-ketoacyl-CoA thiolase, gene fadA5 (Rv3546), UniProt I6XHI4, EC 2.3.1.16
  an acyl-CoA + acetyl-CoA = a 3-oxoacyl-CoA + CoA [RHEA:21564] PMID:19822655, PMID:25482540
  3-oxochol-4-en-22-oyl-CoA + acetyl-CoA = 3,22-dioxochol-4-en-24-oyl-CoA + CoA [RHEA:46312] PMID:19822655, PMID:25482540
  Function: Involved in the beta-oxidation of the cholesterol side chain (PubMed:19822655). It is important for utilization of cholesterol as a sole carbon source in vitro and for full virulence in the chronic stage of mouse lung infection (PubMed:19822655). Catalyzes the thiolysis of 3,22-dioxochol-4-en-24-oyl-CoA to yield 3-oxo-4-pregnene-20-carboxyl-CoA (3-OPC-CoA) and acetyl-CoA (PubMed:25482540). Also able to use acetoacetyl-CoA (AcAcCoA) as substrate (PubMed:19822655).
  Evidence for the pathway: experimental (PMID:19822655)
Member: Steroid 3-ketoacyl-CoA thiolase FadA6, gene fadA6 (Rv3556c), UniProt I6XHJ3, EC 2.3.1.16
  a 3-oxoacyl-CoA + CoA => an acyl-CoA + acetyl-CoA [RHEA:21564] PMID:28377529
  6-methyl-3,7-dioxodecanedioyl-CoA + CoA => 4-methyl-5-oxo-octanedioyl-CoA + acetyl-CoA [RHEA:66368] PMID:28377529
  Evidence for the pathway: experimental (PMID:28377529)
Member: Acyl-CoA dehydrogenase FadE26, gene fadE26 (Rv3504), UniProt I6YCA3, EC 1.3.99.-
  (25S)-3-oxocholest-4-en-26-oyl-CoA + A = 3-oxo-cholest-4,24-dien-26-oyl-CoA + AH2 [RHEA:46688] PMID:26161441
  Cofactors: FAD
  Regulation: Uncompetitively inhibited by high concentration of 3-OCS-CoA.
  Evidence for the pathway: curator inference (PMID:26161441)
Member: Acyl-CoA dehydrogenase FadE27, gene fadE27 (Rv3505), UniProt I6Y3Q0, EC 1.3.99.-
  (25S)-3-oxocholest-4-en-26-oyl-CoA + A = 3-oxo-cholest-4,24-dien-26-oyl-CoA + AH2 [RHEA:46688] PMID:26161441
  Cofactors: FAD
  Regulation: Uncompetitively inhibited by high concentration of 3-OCS-CoA.
  Evidence for the pathway: curator inference (PMID:26161441)
Member: Acyl-CoA dehydrogenase FadE28, gene fadE28 (Rv3544c), UniProt P71857, EC 1.3.99.-
  3-oxochol-4-en-22-oyl-CoA + A = 3-oxochola-4,17-dien-22-oyl-CoA + AH2 [RHEA:46324] PMID:23560677, PMID:26161441
  Cofactors: FAD
  Function: Involved in the third cycle of side chain dehydrogenation in the beta-oxidation of cholesterol catabolism (PubMed:26161441). May play an important role for the initial macrophage invasion, possibly in response to the acidification of phagosome (PubMed:18486437). It contributes partly to the virulence by increasing the efficiency of beta-oxidation (PubMed:18486437, PubMed:22045806). Catalyzes the dehydrogenation of 2'-propanoyl-CoA ester side chains of 3-oxo-4-pregnene-20-carboxyl-CoA (3-OPC-CoA) to yield 3-oxo-4,17-pregnadiene-20-carboxyl-CoA (3-OPDC-CoA). Also able to dehydrogenate steroyl-CoA such as 3-oxo-chol-4-en-24-oyl-CoA (3-OCO-CoA), 1beta-(2'-propanoyl-CoA)-3a-alpha-H-7a-beta-methylhexahydro-4-indanone (indanone-CoA ester), hexahydroindanone and pregenenone (PubMed:22045806, PubMed:23560677, PubMed:26161441).
  Evidence for the pathway: curator inference (PMID:22045806)
Member: Acyl-CoA dehydrogenase FadE29, gene fadE29 (Rv3543c), UniProt P71858, EC 1.3.99.-
  3-oxochol-4-en-22-oyl-CoA + A = 3-oxochola-4,17-dien-22-oyl-CoA + AH2 [RHEA:46324] PMID:23560677, PMID:26161441
  Cofactors: FAD
  Function: Involved in the third cycle of side chain dehydrogenation in the beta-oxidation of cholesterol catabolism (PubMed:26161441). Contributes partly to the virulence by increasing the efficiency of beta-oxidation (PubMed:22045806, PubMed:23560677). Catalyzes the dehydrogenation of 2'-propanoyl-CoA ester side chains of 3-oxo-4-pregnene-20-carboxyl-CoA (3-OPC-CoA) to yield 3-oxo-4,17-pregnadiene-20-carboxyl-CoA (3-OPDC-CoA). Also able to dehydrogenate steroyl-CoA such as 3-oxo-chol-4-en-24-oyl-CoA (3-OCO-CoA), 1beta-(2'-propanoyl-CoA)-3a-alpha-H- 7a-beta-methylhexahydro-4-indanone (indanone-CoA ester), hexahydroindanone and pregenenone (PubMed:22045806, PubMed:23560677).
  Evidence for the pathway: curator inference (PMID:22045806)
Member: Acyl-CoA dehydrogenase FadE34, gene fadE34 (Rv3573c), UniProt P96855, EC 1.3.99.-
  3-oxochol-4-en-24-oyl-CoA + A => (22E)-3-oxochola-4,22-dien-24-oyl-CoA + AH2 [RHEA:46684] PMID:26161441
  3beta-hydroxy-chol-5-ene-24-oyl-CoA + A => 3beta-hydroxy-chol-5,22-dien-24-oyl-CoA + AH2 [RHEA:46320] PMID:25645564
  Cofactors: FAD
  Function: Involved in the second cycle of side chain dehydrogenation in the beta-oxidation of cholesterol catabolism. It contributes partly to the virulence by increasing the efficiency of beta-oxidation (PubMed:26161441). Catalyzes the dehydrogenation of the five-carbon steroid side chain of 3-oxo-chol-4-en-24-oyl-CoA (3-OCO-CoA) to yield 3-oxochol-4,22-dien-24-oyl-CoA (PubMed:26161441). Can also use 3beta-hydroxy-chol-5-ene-24-oyl-CoA, and shows weak activity with cholyl-CoA and deoxycholyl-CoA (PubMed:25645564).
  Evidence for the pathway: curator inference (PMID:26161441)
Member: Cholesterol ring-cleaving hydrolase IpdA subunit, gene ipdA (Rv3551), UniProt P9WPW1, EC 4.1.99.-
  (3E)-2-(2-carboxylatoethyl)-3-methyl-6-oxocyclohex-1-ene-1-carboxyl-CoA + H2O => 6-methyl-3,7-dioxodecanedioyl-CoA [RHEA:66364] PMID:29581275
  Function: Involved in the final steps of cholesterol and steroid degradation (PubMed:28377529). Opens the last steroid ring of cholesterol by catalyzing the hydrolysis of (3E)-2-(2-carboxylatoethyl)-3-methyl-6-oxocyclohex-1-ene-1-carboxyl-CoA (COCHEA-CoA) to 6-methyl-3,7-dioxodecanedioyl-CoA (MeDODA-CoA) (PubMed:29581275).
  Evidence for the pathway: experimental (PMID:28377529)
Member: Cholesterol ring-cleaving hydrolase IpdB subunit, gene ipdB (Rv3552), UniProt P9WPV9, EC 4.1.99.-
  (3E)-2-(2-carboxylatoethyl)-3-methyl-6-oxocyclohex-1-ene-1-carboxyl-CoA + H2O => 6-methyl-3,7-dioxodecanedioyl-CoA [RHEA:66364] PMID:29581275
  Evidence for the pathway: experimental (PMID:28377529)
Member: (3aS,4S,5R,7aS)-5-hydroxy-7a-methyl-1-oxo-octahydro-1H-indene-4-carboxyl-CoA dehydrogenase, gene ipdC (Rv3553), UniProt P71847, EC 1.3.1.-
  (3aS,4S,5R,7aS)-5-hydroxy-7a-methyl-1-oxo-octahydro-1H-indene-4-carboxyl-CoA + NAD(+) => (5R,7aS)-5-hydroxy-7a-methyl-1-oxo-2,3,5,6,7,7a-hexahydro-1H-indene-carboxyl-CoA + NADH + H(+) [RHEA:66352] PMID:28377529
  Regulation: Requires the presence of IpdF.
  Evidence for the pathway: experimental (PMID:28377529)
Member: Acyl-CoA dehydrogenase IpdE1, gene ipdE1 (Rv3560c), UniProt I6Y3V5, EC 1.3.99.-
  3-[(3aS,4S,5R,7aS)-5-hydroxy-7a-methyl-1-oxo-octahydro-1H-inden-4-yl]propanoyl-CoA + A => (2E)-3-[(3aS,4S,5R,7aS)-5-hydroxy-7a-methyl-1-oxo-octahydro-1H-inden-4-yl]prop-2-enoyl-CoA + AH2 [RHEA:66348] PMID:32101684
  Cofactors: FAD
  Function: Involved in cholesterol degradation. Catalyzes the dehydrogenation of 5OH-HIP-CoA to 5OH-HIPE-CoA (PubMed:32101684). Can also use octanoyl-CoA and dihydroferuloyl-CoA, with lower efficiency. Cannot use 3-oxo-4-pregnene-20-carboxyl-CoA (3-OPC-CoA) (PubMed:32101684).
  Evidence for the pathway: experimental (PMID:32101684)
Member: Acyl-CoA dehydrogenase IpdE2, gene ipdE2 (Rv3564), UniProt I6YCF5, EC 1.3.99.-
  3-[(3aS,4S,5R,7aS)-5-hydroxy-7a-methyl-1-oxo-octahydro-1H-inden-4-yl]propanoyl-CoA + A => (2E)-3-[(3aS,4S,5R,7aS)-5-hydroxy-7a-methyl-1-oxo-octahydro-1H-inden-4-yl]prop-2-enoyl-CoA + AH2 [RHEA:66348] PMID:32101684
  Cofactors: FAD
  Function: Involved in cholesterol degradation. Catalyzes the dehydrogenation of 5OH-HIP-CoA to 5OH-HIPE-CoA (PubMed:32101684). Can also use octanoyl-CoA and dihydroferuloyl-CoA, with lower efficiency. Cannot use 3-oxo-4-pregnene-20-carboxyl-CoA (3-OPC-CoA) (PubMed:32101684).
  Evidence for the pathway: experimental (PMID:32101684)
Member: (5R,7aS)-5-hydroxy-7a-methyl-1-oxo-2,3,5,6,7,7a-hexahydro-1H-indene-carboxyl-CoA reductase, gene ipdF (Rv3559c), UniProt I6YCF0, EC 1.1.1.-
  (5R,7aS)-5-hydroxy-7a-methyl-1-oxo-2,3,5,6,7,7a-hexahydro-1H-indene-carboxyl-CoA + NAD(+) => (7aS)-7a-methyl-1,5-dioxo-2,3,5,6,7,7a-hexahydro-1H-indene-carboxyl-CoA + NADH + H(+) [RHEA:66356] PMID:28377529
  Regulation: Requires the presence of IpdC.
  Evidence for the pathway: experimental (PMID:28377529)
Member: 17-hydroxy-3-oxo-4-pregnene-20-carboxyl-CoA lyase, gene ltp2 (Rv3540c), UniProt I6Y3T7, EC 4.1.3.-
  17-hydroxy-3-oxochol-4-en-22-oyl-CoA => androst-4-ene-3,17-dione + propanoyl-CoA [RHEA:46648] PMID:29109182, PMID:31568719
  Function: Involved in cholesterol side chain degradation (PubMed:22045806, PubMed:29109182). When associated with the ChsH1/ChsH2 hydratase, catalyzes the retroaldol cleavage of 17-hydroxy-3-oxo-4-pregnene-20-carboxyl-CoA (17-HOPC-CoA) produced by the hydratase, forming androst-4-ene-3,17-dione and propionyl-CoA (PubMed:29109182, PubMed:31568719).
  Evidence for the pathway: experimental (PMID:22045806, PMID:29109182)
